BCR signaling pathway
Signed pathway graph from NCI-PID. Organism: Homo sapiens.
Genes (56): AKT1, BCL10, BCL2A1, BCR, BLNK, BTK, CALM1, CAMK4, CARD11, CD19, CD22, CD72, CHUK, CSK, CSNK2A1, DAPP1, DOK1, ELK1, ETS1, FCGR2B, FOS, GRB2, HRAS, IBTK, IKBKB, IKBKG, INPP5D, JUN, LYN, MALT1, MAP2K1, MAP3K1, MAP3K7, MAP4K1, MAPK14, MAPK3, MAPK8, NFATC1, NFKBIA, NFKBIB, PAG1, PDPK1, PLCG2, POU2F2, PRRT2, PTEN, PTPN6, PTPRC, RAC1, RAF1, RASA1, SH3BP5, SOS1, SYK, TRAF6, VAV2

IKBKB is released or formed from IKK complex
IKBKG is released or formed from IKK complex
PI-4-5-P2 activates or gives rise to (+) DAG; IP3; PI-3-4-5-P3
DAG activates or gives rise to (+) PKC
SHIP inhibits (-) BTK; IP3
GTP activates or gives rise to (+) HRAS; GDP
HRAS activates or gives rise to (+) RAF1; HRAS; GDP
RAF1 activates or gives rise to (+) MAP2K1
MAP2K1 activates or gives rise to (+) ERK1-2-active
MAP3K7 activates or gives rise to (+) MEKK1
B-cell antigen/BCR complex is a complex of B-cell antigen, BCR complex
CSNK2A1 inhibits (-) JUN
ERK1-2 activates or gives rise to (+) ERK1-2-active
ERK1-2-active activates or gives rise to (+) ERK1-2-active
B-cell antigen/BCR complex/FcgammaRIIB is a complex of FCGR2B, B-cell antigen/BCR complex
RasGAP/Csk is a complex of B-cell antigen/BCR complex/FcgammaRIIB, CSK, RASA1
RasGAP/Csk activates or gives rise to (+) B-cell antigen/BCR complex/LYN
RasGAP/p62DOK/SHIP is a complex of B-cell antigen/BCR complex/FcgammaRIIB, SHIP, DOK1, RASA1
RasGAP/p62DOK/SHIP inhibits (-) GDP
MAPK3 activates or gives rise to (+) JUN
PTEN inhibits (-) PI-3-4-5-P3
B-cell antigen/BCR complex/LYN is a complex of PAG1/CSK, PTPRC, LYN, B-cell antigen/BCR complex
B-cell antigen/BCR complex/LYN activates or gives rise to (+) CD19; CD22; B-cell antigen/BCR complex/LYN; DAPP1
CD22 activates or gives rise to (+) PTPN6
CD19 activates or gives rise to (+) VAV2
B-cell antigen/BCR complex/LYN/SYK is a complex of PTPN6, B-cell antigen/BCR complex/LYN, SYK
B-cell antigen/BCR complex/LYN/SYK/BLNK is a complex of BLNK, B-cell antigen/BCR complex/LYN/SYK
B-cell antigen/BCR complex/LYN/SYK/BLNK activates or gives rise to (+) SHC/GRB2/SOS1; VAV2
VAV2 activates or gives rise to (+) NFATc; RAC1
RAC1 activates or gives rise to (+) MEKK1
RAC1 promotes (+) actin cytoskeleton organization (process)
SHC/GRB2/SOS1 activates or gives rise to (+) GDP
B-cell antigen/BCR complex/Btk/LYN/SYK/BLNK/PLCgamma2/CD72 is a complex of B-cell antigen/BCR complex/Btk/LYN/SYK/BLNK/PLCgamma2, CD72
B-cell antigen/BCR complex/Btk/LYN/SYK/BLNK/PLCgamma2/CD72 promotes (+) cell survival (process)
CD72/SHP1 is a complex of PTPN6, B-cell antigen/BCR complex/Btk/LYN/SYK/BLNK/PLCgamma2/CD72
B-cell antigen/BCR complex/Btk/LYN/SYK/BLNK/PLCgamma2 is a complex of IBTK, SH3BP5, PTPN6, B-cell antigen/BCR complex/Btk/LYN/SYK/BLNK/PLCgamma2/CD72, B-cell antigen/BCR complex/LYN/SYK/BLNK, BTK, PLCG2
B-cell antigen/BCR complex/Btk/LYN/SYK/BLNK/PLCgamma2 activates or gives rise to (+) IP3; BCAP
PI3K is a complex of CD19, BCAP, PI3K
PI3K activates or gives rise to (+) PI-3-4-5-P3; DAPP1
PI3K/BCAP/CD19 is a complex of VAV2, B-cell antigen/BCR complex/LYN/SYK, CD19, BCAP, PI3K
PI3K/BCAP/CD19 activates or gives rise to (+) AKT1
DAPP1 inhibits (-) NFATc
Bam32/HPK1 is a complex of DAPP1, MAP4K1
Bam32/HPK1 activates or gives rise to (+) MEKK1
MEKK1 activates or gives rise to (+) MAPK8; MAPK14
MAPK14 activates or gives rise to (+) JUN
MAPK8 activates or gives rise to (+) JUN
PI-3-4-5-P3 activates or gives rise to (+) BTK; AKT1; PDPK1
PDPK1 activates or gives rise to (+) AKT1
IP3 activates or gives rise to (+) Ca2+
Ca2+ activates or gives rise to (+) PKC; Ca2+; CALM1
CALM1 activates or gives rise to (+) CaMK; Calcineurin
Calcineurin activates or gives rise to (+) NFATc
NFATc activates or gives rise to (+) NFATc
NFATc promotes (+) cytokine secretion (process)
cytokine secretion suppresses (-) cytokine secretion (process)
CaMK activates or gives rise to (+) ETS1
PKC activates or gives rise to (+) GDP; CARD11; ELK1
ELK1 activates or gives rise to (+) FOS
ELK1 promotes (+) re-entry into mitotic cell cycle (process)
AP-1 is a complex of FOS, JUN
AP-1 promotes (+) re-entry into mitotic cell cycle (process)
CARD11/BCL10/MALT1/TAK1 is a complex of MAP3K7, MALT1, BCL10, CARD11
CHUK is released or formed from TRAF6, AKT1, CARD11/BCL10/MALT1/TAK1, IKK complex
NF-kappa-B/RelA is a complex of NF-kappa-B/RelA, IKBKB, NF-kappa-B/RelA/I kappa B alpha
NF-kappa-B/RelA activates or gives rise to (+) BCL2A1
NF-kappa-B/RelA activates transcription of (+) NFKBIB; NFKBIA
NFKBIA is released or formed from NF-kappa-B/RelA/I kappa B alpha
NFKBIA activates or gives rise to (+) NFKBIA
NFKBIA inhibits (-) NF-kappa-B/RelA
NFKBIA promotes (+) ubiquitin-dependent protein catabolic process (process)
NFKBIA represses transcription of (-) NFKBIA
NFKBIB is released or formed from NF-kappa-B/RelA, IKBKB, NF-kappa-B/RelA/I kappa B beta
NFKBIB activates or gives rise to (+) NFKBIB
NFKBIB promotes (+) ubiquitin-dependent protein catabolic process (process)
NFKBIB represses transcription of (-) NFKBIB
BCL2A1 activates or gives rise to (+) POU2F2
POU2F2 activates or gives rise to (+) POU2F2; BCL2A1